IGF1 signaling pathway is under increased evolutionary constraint in long-lived, large-bodied mammals
Pan-mammalian analysis of molecular constraints underlying extended lifespan. Amanda Kowalczyk, et al. eLife. 2020;9:e51089. PMC7012612, F4

(A) IGF1 signaling pathway genes are significantly correlated with change in the 3L phenotype. (B) The IGF1 signaling pathway is significantly enriched for increased evolutionary constraint in large, long-lived species. The barcode indicates ranks of genes in the pathway within the list of all pathway-annotated genes. The worm indicates enrichment as calculated by a tricube moving average, a type of moving average in which values near the end of the sliding window are down weighted to reduce the effect of extreme values in any given window. The dashed horizontal line marks the null value indicating no enrichment. (C) The IGF1 signaling pathway contains many genes whose evolutionary rates are negatively correlated with the 3L phenotype. Shading indicates the Rho-signed negative log p-value for the correlation. Genes in white are not included in the IGF1 pathway annotation used to calculate pathway enrichment statistics, but they are included in the diagram for sake of completeness. The GNB2L1 gene (gray) is in the IGF1 pathway annotation, but correlation statistics were not calculated for that gene because too few branches in the gene tree met the minimum branch length cut-off.

Candidate Homo sapiens genes, from OCR of the figure and alias matching: RHO, PTPN11, IGF1, IGF1R, PRKCZ, SHC1, HRAS, IRS1, IRS2, PTK2, CRK, BCAR1, RAF1, PI3, PXN, GRB2, SOS1, PDPK1, PRKD1, CRKL, PRKCD, NCK2, PTPN1, SRC, GRB10, YWHAE, RAC1, BAD, YWHAZ
Candidate Mus musculus genes, from OCR of the figure and alias matching: Rho, Ptpn11, Igf1, Igf1r, Prkcz, Shc1, Hras, Irs1, Irs2, Ptk2, Crk, Bcar1, Raf1, Pxn, Grb2, Sos1, Pdpk1, Prkd1, pid, Crkl, Prkcd, Nck2, Ptpn1, Src, Grb10, Ywhae, Rac1, Bad, Ywhaz, Rps6kb1
